# Ribose-phosphate pyrophosphokinase
Organism: Homo sapiens
Source: UniProt family, family

Members (5):
1. PRPS1, PRPS1L1, PRPS2, PRPSAP1, PRPSAP2